Organism: Yersinia pestis

Sub-pathway: acetyl-CoA from acetate
Step 1 of 2: Acetate kinase, gene ackA (YPO2566), UniProt Q8ZDJ6, EC 2.7.2.1
  acetate + ATP = acetyl phosphate + ADP [RHEA:11352]
  Cofactors: Mg(2+), Mn(2+)
  Location: Cytoplasm
  Evidence for the pathway: by sequence model
Step 2 of 2: Phosphate acetyltransferase, gene pta (YPO2567), UniProt Q7CJ96, EC 2.3.1.8
  acetyl-CoA + phosphate = acetyl phosphate + CoA [RHEA:19521]
  Location: Cytoplasm
  Function: Involved in acetate metabolism.

Pathway: acetyl-CoA biosynthesis (metabolic intermediate biosynthesis) in Yersinia pestis.
